Variant: NOTCH2 mutation
KEGG variant 4853v1, Homo sapiens
Type: Loss of function
Gene: NOTCH2  notch receptor 2

Variations:
mutations; OmimVar: 600275

Networks:
NOTCH signaling (nt06511)

Diseases:
Alagille syndrome (H00551)
Hajdu-Cheney syndrome (H00623)

References:
Zhou B et al. Notch signaling pathway: architecture, disease, and therapeutics. Signal Transduct Target Ther 7:95 (2022) PMID:35332121
